Caption: Stress-activated MAPK signaling pathway. This pathway consists of three classes of protein kinase—MAP3K, MAPKK, and MAPK—and converges on JNK and p38 through a kinase cascade. Only representative molecules are shown in MAP3K.
Paper: Molecular Mechanisms of Liver Injury and Hepatocarcinogenesis: Focusing on the Role of Stress-Activated MAPK. Hayato Nakagawa, et al. Patholog Res Int. 2012;2012:172894. PMC3361329, F1
Pathway figure: Stress-activated MAPK signaling pathway
